A compound

[Properties]
* Formula: C12H22O12
* Exact mass: 358.1111
* Mol weight: 358.30

[Reactions]
* this compound + Orthophosphate <=> D-Glucose 1-phosphate + D-Gluconic acid (R10832, EC 2.4.1.321)

Name of this compound: Cellobionate
KEGG compound C20888
Also called: Cellobionic acid; 4-O-beta-D-Glucopyranosyl-D-gluconate

[Cross-references]
* PubChem: 254741351
* PDB-CCD: CEZ[PDBj]
